C1a-C1b:*-O1a:C5a-C1c; C5a-C1c:O5a+*-*+N1a:C1a+C6a-C1b+C6a; O5a-O1a:C5a+*-*+C1b:*-*
KEGG reaction class RC02600 (atom-type changes at the reaction centre, the different atoms and the matched atoms)

## Substrate-product pairs
- Pyruvate / L-Serine
- Pyruvate / Serine
- Pyruvate / D-Serine

## Reactions
- L-Serine <=> Pyruvate + Ammonia (R00220)
- D-Serine <=> Pyruvate + Ammonia (R00221)
- Serine <=> Pyruvate + Ammonia (R00223)

## Pathways
- Glycine, serine and threonine metabolism (rn00260)
- D-Amino acid metabolism (rn00470)
- Metabolic pathways (rn01100)
- Biosynthesis of secondary metabolites (rn01110)
- Carbon metabolism (rn01200)
- Biosynthesis of amino acids (rn01230)

## Orthologs
- L-serine dehydratase [EC:4.3.1.17] (K01752)
- D-serine dehydratase [EC:4.3.1.18] (K01753)
- threonine dehydratase [EC:4.3.1.19] (K01754)
- L-serine/L-threonine ammonia-lyase [EC:4.3.1.17 4.3.1.19] (K17989)
- D-serine ammonia-lyase [EC:4.3.1.18] (K20498)
